Heme A biosynthesis in Bacillus cereus (strain Q1)

Class: Porphyrin-containing compound metabolism

Sub-pathway: heme A from heme O
Step 1 of 1: Heme A synthase, gene ctaA (BCQ_3734), UniProt B9IW25, EC 1.17.99.9
  Fe(II)-heme o + 2 A + H2O => Fe(II)-heme a + 2 AH2 [RHEA:63388]
  Cofactors: heme b
  Location: Cell membrane; Multi-pass membrane protein
  Function: Catalyzes the conversion of heme O to heme A by two successive hydroxylations of the methyl group at C8. The first hydroxylation forms heme I, the second hydroxylation results in an unstable dihydroxymethyl group, which spontaneously dehydrates, resulting in the formyl group of heme A.
  Evidence for the pathway: by sequence model
